# Xanthine-type central nervous system stimulant
KEGG drug group DG01612

## Class
Respiratory system agent
DG01616  Xanthine derivative

## Members
Fenetylline
D07944  Fenetylline (INN)
D04147  Fenethylline hydrochloride (USAN)
Caffeine
D00528  Caffeine (USP); Anhydrous caffeine (JP18)  <JP>
D01453  Caffeine hydrate (JP18)  <JP>
D07603  Caffeine citrate (USP)  <US>
D01630  Propentofylline (JAN/INN)
